Curated chemical-gene interactions, Comparative Toxicogenomics Database
Organism: Homo sapiens

The compound results in increased expression of protein:
- CYP24A1 (PMID 20153625)

Interactions in context:
- [the compound binds to and results in increased activity of VDR protein] which results in increased expression of CDKN1A mRNA (PMID 20153625)
- [the compound binds to and results in increased activity of VDR protein] which results in increased expression of CYP24A1 mRNA (PMID 20153625)
- [the compound binds to and results in increased activity of VDR protein] which results in increased expression of CYP3A4 mRNA (PMID 20153625)
- [the compound binds to and results in increased activity of VDR protein] which results in increased expression of TRPV6 mRNA (PMID 20153625)
- the compound binds to and results in increased activity of VDR protein (PMID 20153625)
- Curcumin inhibits the reaction [the compound binds to VDR protein] (PMID 20153625)
- Lithocholic Acid inhibits the reaction [the compound binds to VDR protein] (PMID 20153625)

Compound: 1,25-dihydroxy-26,27-dimethylcholecalciferol (MeSH C046127)
